curcumene biosynthesis

Organisms with evidence: Curcuma longa, Lycopersicon hirsutum glabratum, Pogostemon cablin, Zingiber officinale
Source: MetaCyc

Reaction steps:
1. (2E,6E)-farnesyl diphosphate => α-curcumene + diphosphate (RXN-10597)
   no enzyme is linked to this step in the database
2. (2E,6E)-farnesyl diphosphate => diphosphate + (-)-β-curcumene (EC 4.2.3.-; RXN-10598)
   enzyme: β-curcumene synthase [Vitis vinifera], encoded by VvPNbCur (E5GAG1)
3. (2E,6E)-farnesyl diphosphate => γ-curcumene + diphosphate (EC 4.2.3.94; RXN-10599)
   enzyme: gamma-curcumene synthase [Pogostemon cablin], encoded by PatTpsA (Q49SP7)

Genes (2): VvPNbCur, PatTpsA

Identifier: PWY-6257
Pathway class: Sesquiterpenoid Biosynthesis
Linked pathways: (2E,6E)-farnesyl diphosphate -> trans, trans-farnesyl diphosphate biosynthesis
Expected taxonomic range: Viridiplantae
Expected taxonomic range: Viridiplantae
References: PMID 12856930, 16970904

Summary:
The sesqueterpenoids α-curcumene, (-)-β-curcumene and γ-curcumene are produced by plants as insect repellents and insect feeding deterrents [PMID 12856930]. α-curcumene is a chief constituent of the essential oils of Curcuma longa and is synthesized as a racemic mixture of (+)-α-curcumene and (-)-α-curcumene.
